Defects in vitamin and cofactor metabolism

Organism: Homo sapiens
Source: Reactome R-HSA-3296482

Vitamins are essential nutrients, required in small amounts from the diet for the normal growth and development of a multicellular organism. Where there is vitamin deficiency, either by poor diet or a defect in metabolic conversion, diseases called Avitaminoses occur. Currently, cobalamin (Cbl, vitamin B12) metabolic defects are described below (Chapter 155 in The Metabolic and Molecular Bases of Inherited Disease, 8th ed, Scriver et al. 2001)
Evidence (PubMed): 19727438

Part of: Diseases of metabolism
Contains the pathways:
- Defects in cobalamin (B12) metabolism
- Defects in biotin (Btn) metabolism

Members (sub-pathways included) (22): ABCD4, ACACA, AMN, BTD, CBLIF, CD320, CUBN, HLCS, LMBRD1, MCCC1, MCCC2, MMAA, MMAB, MMACHC, MMADHC, MMUT, MTR, MTRR, PC, PCCA, PCCB, TCN2